Methamidophos
KEGG compound C18667

[Properties]
Formula: C2H8NO2PS
Exact mass: 141.0013
Mol weight: 141.13

[Classification]
Pesticides > Pesticides > Insecticides > Phosphoramido insecticides

[Cross-references]
CAS: 10265-92-6
PubChem: 124489341
